Lipoprotein biosynthesis (N-acyl transfer) in Caulobacter vibrioides (strain ATCC 19089 / CIP 103742 / CB 15) (Caulobacter crescentus)

Class: Protein modification

Member: Apolipoprotein N-acyltransferase, gene lnt (CC_0052), UniProt Q9AC16, EC 2.3.1.269
  N-terminal S-1,2-diacyl-sn-glyceryl-L-cysteinyl-[lipoprotein] + a glycerophospholipid = N-acyl-S-1,2-diacyl-sn-glyceryl-L-cysteinyl-[lipoprotein] + a 2-acyl-sn-glycero-3-phospholipid + H(+) [RHEA:48228]
  Location: Cell inner membrane; Multi-pass membrane protein
  Evidence for the pathway: by sequence model
